# carboxyl-terminal processing protease, CtpA (ctpA, PA5134); also called ctpA

Organism: Pseudomonas aeruginosa PAO1
Location: Cytoplasmic Membrane
General function: pathogenesis, cell envelope organization, protein secretion by the type III secretion system, proteolysis, signal transduction, cell wall biogenesis
Specific function: protein binding, serine-type peptidase activity, serine-type endopeptidase activity